MNXR159729: Formation of Mevalonate-Lactone

Reaction: (R)-mevalonate + H(+) = (S)-mevalonolactone + H2O
Mass and charge balanced.
Compounds:
- (R)-mevalonate (MNXM1105057; chebi:36464), C6H11O4, charge -1, SMILES C[C@@](O)(CCO)CC(=O)[O-]
- H(+) (MNXM1; mnx:PROTON), H, charge 1, SMILES [H+]
- (S)-mevalonolactone (MNXM61992; chebi:194428), C6H10O3, charge 0, SMILES C[C@]1(O)CCOC(=O)C1
- H2O (WATER; mnx:WATER), H2O, charge 0, SMILES [H]O[H]

The same reaction in each source database:
- BiGG MVLACc (Formation of Mevalonate-Lactone): H2O H2O + Mevalonate-Lactone = H+ + R  Mevalonate C6H11O4
- MetaCyc RXN-23292: (R)-mevalonate + H+ <=> mevalonolactone + H2O
- VMH MVLACc: h + (R)-mevalonate => Water + Mevalonate-Lactone
